Pathway figure: Alzheimer’s disease (AD) and cytosolic DNA sensors
Paper: Cytosolic DNA sensors in neurodegenerative diseases: from physiological defenders to pathological culprits. Jiatian Xie, et al. EMBO Mol Med. 2024 Apr;16(4):678-699. PMC11018843, F2
Possible Homo sapiens genes, matched automatically to the figure's text: PQBP1, CGAS, IRF3, IFNAR1, TBK1, CXCL10, IL6, STAT1, AIM2, STAT2

Caption: There are several factors that contribute to the source of cytosolic DNA, including a decrease in nucleic DNA repair functions, mitochondrial reactive oxygen species (ROS) damage, and the presence of nucleic acid-containing Aβ plaques. In response to accumulation of cytosolic DNA and PQBP1-binding Tau protein, microglia initiate the activation of the cGAS-STING pathway and IFN-I production. Neurons suffer impairment from enhanced synapse engulfment by activated microglia, Aβ release by IFN-I, and inflammasome formation by direct cytosolic DNA sensing by AIM2.
